Ech1 (Delta(3,5)-Delta(2,4)-dienoyl-CoA isomerase, mitochondrial, Q62651), Rattus norvegicus

Lipid metabolism enzyme curated in SwissLipids (SLP:000001100). Curated reactions: 2.

1. (3E,5Z,8Z,11Z,14Z)-eicosapentaenoyl-CoA => (2E,4E,8Z,11Z,14Z)-eicosapentaenoyl-CoA (RHEA:45225)
2. (3E,5Z)-octadienoyl-CoA => (2E,4E)-octadienoyl-CoA (RHEA:45245)